Ceramide Metabolic Pathway in Epidermis
Ceramide signaling in mammalian epidermis. Yoshikazu Uchida. Biochim Biophys Acta. ;1841(3):453-462. PMC3943494, F3

Possible Homo sapiens genes, matched automatically to the figure's text: CERS2, CERK, SMS, CPP
